A KEGG ortholog group

[Functional classification]
- KEGG Orthology (KO) > Brite Hierarchies > Protein families: metabolism > Polyketide biosynthesis proteins
- Enzymes > 2. Transferases > 2.3  Acyltransferases > 2.3.1  Transferring groups other than aminoacyl groups > 2.3.1.335  6-hydroxymusizin-2-carbonyl-[acyl-carrier protein] synthase
- Enzymes > 2. Transferases > 2.3  Acyltransferases > 2.3.1  Transferring groups other than aminoacyl groups > 2.3.1.336  atrochrysone-2-carbonyl-[acyl-carrier protein] synthase
- Enzymes > 3. Hydrolases > 3.1  Acting on ester bonds > 3.1.2  Thioester hydrolases > 3.1.2.34  atrochrysone-2-carbonyl-[acyl-carrier protein] thioesterase
- Enzymes > 3. Hydrolases > 3.1  Acting on ester bonds > 3.1.2  Thioester hydrolases > 3.1.2.35  6-hydroxymusizin-2-carbonyl-[acyl-carrier protein] thioesterase
- Polyketide biosynthesis proteins > Polyketide synthase (PKS) > Iterative type I PKS > Fungal nonreducing PKS (NR-PKS)

This ortholog is 6-hydroxymusizin-2-carbonyl-ACP/atrochrysone-2-carbonyl-ACP synthase/thioesterase.
KEGG ortholog K28740
Symbol: CoPKS, CrPKS
EC: 2.3.1.335, 2.3.1.336, 3.1.2.35, 3.1.2.34

[Cross-references]
- COG: COG3321 COG3319 COG0236 COG3433

[References]
- Lohr NA et al. Unprecedented Mushroom Polyketide Synthases Produce the Universal Anthraquinone Precursor. Angew Chem Int Ed Engl 61:e202116142 (2022) doi:10.1002/anie.202116142
- Lohr NA et al. The Ketosynthase Domain Controls Chain Length in Mushroom Oligocyclic Polyketide Synthases. Chembiochem 24:e202200649 (2023) doi:10.1002/cbic.202200649
- Lohr NA et al. Basidiomycete non-reducing polyketide synthases function independently of SAT domains. Fungal Biol Biotechnol 10:17 (2023) doi:10.1186/s40694-023-00164-z
